Reaction: 11beta-hydroxyandrost-4-ene-3,17-dione (MNXM2593) = cortisol (MNXM730404)
Not balanced or not checked.

The same reaction in each source database:
- KEGG: Cortisol <=> 11beta-Hydroxyandrost-4-ene-3,17-dione
- ModelSEED: Cortisol = 4-Androsten-11beta-ol-3,17-dione

Names: R08995

Source identifiers: KEGG R08995, ModelSEED rxn15896
MetaNetX MNXR112481
